Activation of MAPK signalling results in resistance to saracatinib (AZD0530) in ovarian cancer
Activation of MAPK signalling results in resistance to saracatinib (AZD0530) in ovarian cancer. Niamh McGivern, et al. Oncotarget. 2018 Jan 12;9(4):4722-4736. PMC5797008, F5

Left: In saracatinib (AZD0530) sensitive cells, inhibition of SRC leads to a reduction in the ability of SRC to phosphorylate and activate downstream signalling pathways resulting in decrease proliferation, migration, invasion angiogenesis and cell death. Right: In saracatinib (AZD0530) resistant cells, increased expression and activation of HER2 and the insulin receptor drives the activation of the RAS-RAF-MAPK pathway. Loss or reduction in the expression of the tumour suppressor gene NF1 also releases the negative regulation of RAS-RAF MAPK pathways allowing for MAPK induced cell survival and drug resistance.

Candidate Homo sapiens genes, from OCR of the figure and alias matching: IGF2, SRC, NF1
